Olfr304 (MGI:MGI:3030138)
Organism: Mus musculus
Type: Gene Ontology causal activity model

Annotated activities:
- Or14a258 acts causally upstream of or within G protein-coupled receptor signaling pathway [sequence alignment: PMID 14611657]
- Or14a258 acts causally upstream of or within sensory perception of smell [sequence alignment: PMID 14611657]
- Or14a258 has olfactory receptor activity [sequence alignment: PMID 14611657]
Other statements:
- Or14a258 (located in membrane) [sequence alignment: PMID 14611657]